Predicted estrone degradation pathway
Estrone degrading enzymes of Spirulina CPCC-695 and synthesis of bioplastic precursor as a by-product. Neha Sami, et al. Biotechnol Rep (Amst). 2020 Jun;26:e00464. PMC7215111, F1

Predicted estrone degradation pathway. (Green arrows show that the transformation is very likely aerobic and yellow arrow signify neutral). (For interpretation of the references to colour in this figure legend, the reader is referred to the web version of this article).
